GPR143 (G protein-coupled receptor 143)
Signalling relations curated in SPIKE. Organism: Homo sapiens.

- Interacts with: RTL1 (IP) [PMID 19717472]